Methylglyoxal degradation in Brucella suis (strain ATCC 23445 / NCTC 10510)

Class: Secondary metabolite metabolism

Sub-pathway: (R)-lactate from methylglyoxal
Step 2 of 2: Hydroxyacylglutathione hydrolase, gene gloB (BSUIS_A1776), UniProt B0CIU0, EC 3.1.2.6
  an S-(2-hydroxyacyl)glutathione + H2O = a 2-hydroxy carboxylate + glutathione + H(+) [RHEA:21864]
  Cofactors: Zn(2+)
  Function: Thiolesterase that catalyzes the hydrolysis of S-D-lactoyl-glutathione to form glutathione and D-lactic acid.
  Evidence for the pathway: by sequence model
